Reaction: 1-Stearoylglycerol 3-phosphate (MNXM165508) + H2O (WATER) = 1-octadecanoyl-sn-glycerol (MNXM730610) + phosphate (MNXM9)
Not balanced or not checked.

The same reaction in each source database:
- SABIO-RK: H2O + 1-Stearoylglycerol 3-phosphate = Phosphate + 1-Stearoyl-sn-glycerol

Names: lipid-phosphate phosphatase
EC numbers: 3.1.3.76 (lipid-phosphate phosphatase)
Source identifiers: SABIO-RK 15868
MetaNetX MNXR195241
